# CKAP2
Type: protein
Organism: Homo sapiens
Identifier: Q8WWK9
Protein name: Cytoskeleton-associated protein 2

Curated causal relations that act on it:
AURKB (Aurora kinase B) up-regulates CKAP2 by phosphorylation at Ser628 (FLTPVRRsRRLQEKT).
  Evidence (PMID 20458174; Homo sapiens): Here, we report that tmap is a novel substrate of the aurora b kinase. Ser627 of tmap was specifically phosphorylated by aurora b both in vitro and in vivo. Nearly all mutations at the phosphorylation motif had dramatic effects on the subcellular localization of tmap.

CDK1 (Cyclin-dependent kinase 1) up-regulates CKAP2 by phosphorylation at Thr623 (FKELKFLtPVRRSRR); acting in CyclinB/CDK1.
  Evidence (PMID 19369249; Homo sapiens): Among these, thr-622 was specifically phosphorylated by cdk1-cyclin b1 both in vitro and in vivo. these findings suggest that cdk1-cyclin b1-mediated phosphorylation of tmap is important for and contributes to proper regulation of microtubule dynamics and establishment of functional bipolar spindles during mitosis.

CyclinB/CDK1 (complex: CDK1, CCNB1) up-regulates CKAP2 by phosphorylation at Thr623 (FKELKFLtPVRRSRR).
  Evidence (PMID 19369249; Homo sapiens): Among these, thr-622 was specifically phosphorylated by cdk1-cyclin b1 both in vitro and in vivo. these findings suggest that cdk1-cyclin b1-mediated phosphorylation of tmap is important for and contributes to proper regulation of microtubule dynamics and establishment of functional bipolar spindles during mitosis.